Relations between molecules in a Homo sapiens pathway from PathBank.
Pathway Commons derived these pairs by rule from the database's reactions. Any PMIDs belong to those reactions, and may not test the pair.

- 1-phosphatidyl-1D-myo-inositol 4,5-bisphosphate is used to produce 1D-myo-inositol 1,4,5-trisphosphate [PMID 7486687, 10579907, 11399424, 11672421, 11752597, 13678960 and 5 more].
- Found in complexes with one another: CACNA1C, CACNA1D, CACNA1F, CACNA1S.
- Found in complexes with one another: NFKB1, NFKBIA, RELA [PMID 9135156, 9556555, 9738011, 9751059, 11973130, 12620219 and 6 more].
- Found in complexes with one another: MAPK1, MAPK3 [PMID 17392272, 20501673, 24706358].
- Found in complexes with one another: PRKCA, PRKCB.
- HRAS interacts with NFKB1; RAF1 [PMID 7523381, 7862125, 7969158, 8332187, 8332195, 8530446 and 49 more].
- MAP2K1 interacts with MAPK1 [PMID 8670897, 10409742, 10757792, 11134045, 11226259, 11266467 and 14 more]; MAPK3 [PMID 8226933, 8626767, 9006895, 9733512, 10748187, 11134045 and 4 more]; RAF1 [PMID 1326789, 7527398, 8413257, 8621729, 9311917, 9677429 and 28 more].
- NFKB1 interacts with NFKBIA [PMID 7739549, 7891711, 8631829, 8887676, 9135156, 9426183 and 30 more]; PRKCA, PRKCB; RELA [PMID 2050119, 8139561, 8255759, 8413211, 8798655, 9250404 and 49 more].
- NFKBIA interacts with PRKCA [PMID 10398585]; PRKCB; RELA [PMID 7628694, 7739549, 7878004, 8139561, 8657102, 8887627 and 78 more].
- Each of PRKCA, PRKCB interacts with RELA.

Genes (14): CACNA1C, CACNA1D, CACNA1F, CACNA1S, HRAS, MAP2K1, MAPK1, MAPK3, NFKB1, NFKBIA, PRKCA, PRKCB, RAF1, RELA
Small molecules (2): 1-phosphatidyl-1D-myo-inositol 4,5-bisphosphate; 1D-myo-inositol 1,4,5-trisphosphate

Pathway: Cadmium Induces DNA Synthesis and Proliferation in Macrophages